Type: synthetic organic

Targets:
glycine receptor α1 subunit [GLRA1] (antagonist, selective; human)
glycine receptor α2 subunit [GLRA2] (antagonist, selective; human)

Ligand: PMBA